arachidonyl dopamine
Rattus norvegicus, Comparative Toxicogenomics Database, MeSH C474941

Arachidonyl dopamine results in increased expression of protein:
- Calca (PMID 17984664)

Arachidonyl dopamine results in increased secretion of protein:
- Calca (PMID 17984664)

Arachidonyl dopamine results in increased activity of protein:
- Trpv1 (PMID 17038422)

Interactions in context:
- capsazepine inhibits the reaction [arachidonyl dopamine results in increased secretion of CALCA protein] (PMID 17984664)
- Sodium Chloride promotes the reaction [arachidonyl dopamine results in increased expression of CALCA protein] (PMID 17984664)
- Sodium Chloride promotes the reaction [arachidonyl dopamine results in increased secretion of CALCA protein] (PMID 17984664)
- arachidonyl dopamine binds to and results in increased activity of CNR1 protein (PMID 12569099)
- 3-(4-t-butylphenyl)-N-(2,3-dihydrobenzo(b)(1,4)dioxin-6-yl)acrylamide inhibits the reaction [arachidonyl dopamine promotes the reaction [TRPV1 protein results in increased uptake of Calcium]] (PMID 15615864)
- Linolenic Acids inhibits the reaction [arachidonyl dopamine results in increased activity of TRPV1 protein] (PMID 17038422)
